ginsenoside R1 (cpd35291) in ModelSEED biochemistry

formula C47H80O18, charge 0, mass 933.138; SMILES CC(C)=CCCC(C)(O[C@@H]1O[C@H](CO)[C@@H](O)[C@H](O)[C@H]1O)[C@H]1CC[C@]2(C)[C@@H]1[C@H](O)C[C@@H]1[C@@]3(C)CC[C@H](O)C(C)(C)[C@@H]3[C@@H](O[C@@H]3O[C@H](CO)[C@@H](O)[C@H](O)[C@H]3O[C@H]3OC[C@@H](O)[C@H](O)[C@H]3O)C[C@]12C; InChIKey LLPWNQMSUYAGQI-IOGAVWHUSA-N

MetaCyc CPD-15443

Consumed in:
- H2O + ginsenoside R1 <=> Xylose + Sanchinoside C1 (rxn45812)
- 2 H2O + ginsenoside R1 => D-Glucose + Xylose + Ginsenoside F1 (rxn47290)